Aldehyde dehydrogenase, mitochondrial (ALDH2, UniProt P05091)

Organism: Homo sapiens
EC: 1.2.1.3
Copies in the complex: 4

Reactions catalysed:
3-Aminopropionaldehyde + NAD + Water => β-Alanine + NADH + Hydrogen Ion
Acetaldehyde + NAD + Water => Acetic acid + NADH + Hydrogen Ion
Imidazole-4-acetaldehyde + NAD + Water => Imidazoleacetic acid + NADH + Hydrogen Ion
(S)-Methylmalonic acid semialdehyde + NAD + Water => Methylmalonic acid + NADH
Pristanal + Coenzyme A => Pristanoyl-CoA
Pyruvaldehyde + NAD => Pyruvic acid + NADH + Water
5-Hydroxyindoleacetaldehyde + NAD + Water => 5-Hydroxyindoleacetic acid + NADH
Indoleacetaldehyde + NAD + Water => Indoleacetic acid + NADH
Nitroglycerin => Glyceryl 1,2-dinitrate + Nitrite